GMP biosynthesis in Mycobacterium tuberculosis (strain CDC 1551 / Oshkosh)

Class: Purine metabolism

Sub-pathway: GMP from XMP (L-Gln route)
Step 1 of 1: GMP synthase [glutamine-hydrolyzing], gene guaA (MT3504), UniProt P9WMS6, EC 6.3.5.2
  XMP + L-glutamine + ATP + H2O = GMP + L-glutamate + AMP + diphosphate + 2 H(+) [RHEA:11680]
  Function: Catalyzes the synthesis of GMP from XMP.
